# [Myeline basic protein] N(omega)-methyl-L-arginine
KEGG compound C05321
Also called: [Myelin basic protein]-N(omega)-methylarginine

Properties
* Formula: C8H15N5O2R2

Reactions
* S-Adenosyl-L-methionine + [Myeline basic protein] L-arginine <=> S-Adenosyl-L-homocysteine + [Myeline basic protein] N(omega)-methyl-L-arginine (R04719)

Comment
* Generic compound in reaction hierarchy

Cross-references
* PubChem: 7703
* ChEBI: 10167
